RGMA
Organism: Homo sapiens
Identifier: Q96B86
Protein name: Repulsive guidance molecule A

Regulation collected from pathway and interaction resources:
1. NEO1 (Neogenin) acts on RGMA [HPMR, Ramilowski2015; PMID 29259705, 15258590]
2. hsa-miR-127 targets the mRNA of RGMA [miRTarBase; PMID 24517116]
3. Binding partners, no direction known: BMP2 [DIP, HINT, Wang; PMID 25938661]; PPP1R16A [HPRD, SPIKE; PMID 16169070]; SGSM2 [HPRD, SPIKE; PMID 16169070]

Intercellular roles and location: cell surface, cell surface ligand, extracellular, intracellular, ligand, plasma membrane, secreted, transmembrane
SIGNOR pathways: Axon guidance